Elucidating the CXCL12/CXCR4 Signaling Network in Chronic Lymphocytic Leukemia through Phosphoproteomics Analysis
Elucidating the CXCL12/CXCR4 Signaling Network in Chronic Lymphocytic Leukemia through Phosphoproteomics Analysis. Morgan O'Hayre, et al. PLoS One. 2010;5(7):e11716. PMC2908618, F7

Signaling diagram depicting pathways activated downstream of CXLC12. Through direct or indirect mechanisms, arrows indicate factors that are activated, red lines ending with a bar indicate factors that are inhibited by the upstream factor, and lines (no arrowhead) indicate interactions. Proteins in hexagons were identified and validated herein or were previously known targets also detected in the LC-MS/MS. Proteins in rectangles are known key signaling molecules of these pathways that were not detected in this LC-MS/MS data set. Proteins in ovals with dashed lines are likely intermediates/targets of the pathways based on previous studies. Proteins in oval shape were also identified by LC-MS/MS but have yet to be validated. Much of our focus has been on the PI3K/Akt and Raf/MEK/ERK pathways due to known implications in CLL cell survival and resistance to apoptosis. Furthermore, the potential involvement of the p38-MAPK pathway in some CLL patients with activation of HSP27 and LSP1 is outlined.

Candidate Homo sapiens genes, from OCR of the figure and alias matching: CXCL12, CXCR4, PDK1, PDK2, MAPKAPK2, MTOR, LSP1, PDCD4
